Organism: Homo sapiens
Type: enzyme
General function: Involved in sugar binding
Domains: Glycos_transf_2 (PF00535), Ricin_B_lectin (PF00652)

Associated metabolites:
Uridine 5'-diphosphate; Uridine diphosphate-N-acetylgalactosamine; Calcium; Manganese; Lactosamine

References:
PMID 12690205

Protein: Pp-GalNAc-transferase 20 (gene GALNT20, UniProt Q2L4S5, HMDBP09393); also called SubName: Williams-Beuren syndrome chromosome region 17, SubName: Williams-Beuren syndrome chromosome region 17, isoform CRA_d, SubName: cDNA FLJ76765, highly similar to Homo sapiens Williams-Beuren syndrome chromosome region 17 (WBSCR17), mRNA